Pathway: Mycotoxin biosynthesis
Organism: Aspergillus flavus (strain ATCC 200026 / FGSC A1120 / IAM 13836 / NRRL 3357 / JCM 12722 / SRRC 167)

Class: Mycotoxin biosynthesis

Member: Ribosomally synthesized cyclic peptide ustiloxin B precursosr, gene ustA, UniProt B8NM66
  Function: Ribosomally synthesized cyclic peptide ustiloxin B precursor; part of the gene cluster that mediates the biosynthesis of the secondary metabolite ustiloxin B, an antimitotic tetrapeptide (PubMed:24841822, PubMed:26703898, PubMed:27166860, PubMed:32679089). The ustA translated product contains a 16-fold repeated peptide embedding the tetrapeptide Tyr-Ala-Ile-Gly, that is converted into the cyclic moiety of ustiloxin B (PubMed:24841822, PubMed:26703898, PubMed:27166860, PubMed:32679089). The ustiloxin biosynthetic machinery in Aspergillus flavus is optimized for the native core peptide YAIG to produce only ustiloxin B, but not YVIG, the precursor or ustiloxin A (PubMed:32679089).
  Evidence for the pathway: experimental (PMID:24841822, PMID:26703898, PMID:27166860, PMID:32679089)
Member: Cytochrome P450 monooxygenase ustC, gene ustC, UniProt B8NM64, EC 1.-.-.-
  Cofactors: heme
  Function: Cytochrome P450 monooxygenase; part of the gene cluster that mediates the biosynthesis of the secondary metabolite ustiloxin B, an antimitotic tetrapeptide (PubMed:24841822, PubMed:26703898, PubMed:27166860). First, ustA is processed by the subtilisin-like endoprotease Kex2 that is outside the ustiloxin B gene cluster, at the C-terminal side of Arg-Lys, after transfer to Golgi apparatus through the endoplasmic reticulum (ER) (PubMed:24841822). Cleavage by KEX2 generates 16 peptides YAIG-I to YAIG-XVI (PubMed:24841822). To process the precursor peptide further, at least two peptidases are necessary to cleave the N-terminal and C-terminal sides of the Tyr-Ala-Ile-Gly core peptide which serves as backbone for the synthesis of ustiloxin B, through cyclization and modification of the tyrosine with a non-protein coding amino acid, norvaline (PubMed:24841822). One of the two peptidases must be the serine peptidase ustP; and the other pepdidase is probably ustH (PubMed:24841822). Macrocyclization of the core peptide derived from ustA requires the tyrosinase ustQ, as well as the homologous oxidases ustYa and ustYb, and leads to the production of the first cyclization product N-desmethylustiloxin F (PubMed:26703898, PubMed:27166860). For the formation of N-desmethylustiloxin F, three oxidation steps are required, hydroxylation at the benzylic position, hydroxylation at either the aromatic ring of Tyr or beta-position of Ile, and oxidative cyclization (PubMed:27166860). UstQ may catalyze the oxidation of a phenol moiety, whereas the ustYa and ustYb are most likely responsible for the remaining two-step oxidations (PubMed:27166860). N-desmethylustiloxin F is then methylated by ustM to yield ustiloxin F which in turn substrate of the cytochrome P450 monooxygenase ustC which catalyzes the formation of S-deoxyustiloxin H (PubMed:27166860). The flavoprotein monooxygenases ustF1 and ustF2 then participate in the modification of the side chain of S-deoxyustiloxin H, leading to the synthesis of an oxime intermediate, via ustiloxin H (PubMed:27166860). Finally, carboxylative dehydration performed by the cysteine desulfurase-like protein ustD yields ustiloxin B (PubMed:27166860).
  Evidence for the pathway: experimental (PMID:24841822)
Member: Cysteine desulfurase-like protein ustD, gene ustD, UniProt B8NM72, EC 2.-.-.-
  Cofactors: pyridoxal 5'-phosphate
  Function: Cysteine desulfurase-like protein; part of the gene cluster that mediates the biosynthesis of the secondary metabolite ustiloxin B, an antimitotic tetrapeptide (PubMed:24841822, PubMed:26703898, PubMed:27166860). First, ustA is processed by the subtilisin-like endoprotease Kex2 that is outside the ustiloxin B gene cluster, at the C-terminal side of Arg-Lys, after transfer to Golgi apparatus through the endoplasmic reticulum (ER) (PubMed:24841822). Cleavage by KEX2 generates 16 peptides YAIG-I to YAIG-XVI (PubMed:24841822). To process the precursor peptide further, at least two peptidases are necessary to cleave the N-terminal and C-terminal sides of the Tyr-Ala-Ile-Gly core peptide which serves as backbone for the synthesis of ustiloxin B, through cyclization and modification of the tyrosine with a non-protein coding amino acid, norvaline (PubMed:24841822). One of the two peptidases must be the serine peptidase ustP; and the other pepdidase is probably ustH (PubMed:24841822). Macrocyclization of the core peptide derived from ustA requires the tyrosinase ustQ, as well as the homologous oxidases ustYa and ustYb, and leads to the production of the first cyclization product N-desmethylustiloxin F (PubMed:26703898, PubMed:27166860). For the formation of N-desmethylustiloxin F, three oxidation steps are required, hydroxylation at the benzylic position, hydroxylation at either the aromatic ring of Tyr or beta-position of Ile, and oxidative cyclization (PubMed:27166860). UstQ may catalyze the oxidation of a phenol moiety, whereas the ustYa and ustYb are most likely responsible for the remaining two-step oxidations (PubMed:27166860). N-desmethylustiloxin F is then methylated by ustM to yield ustiloxin F which in turn substrate of the cytochrome P450 monooxygenase ustC which catalyzes the formation of S-deoxyustiloxin H (PubMed:27166860). The flavoprotein monooxygenases ustF1 and ustF2 then participate in the modification of the side chain of S-deoxyustiloxin H, leading to the synthesis of an oxime intermediate, via ustiloxin H (PubMed:27166860). Finally, carboxylative dehydration performed by the cysteine desulfurase-like protein ustD yields ustiloxin B (PubMed:27166860).
  Evidence for the pathway: experimental (PMID:27166860)
Member: Flavin-containing monooxygenase ustF1, gene ustF1, UniProt B8NM63, EC 1.8.-.-
  Function: Flavin-containing monooxygenase; part of the gene cluster that mediates the biosynthesis of the secondary metabolite ustiloxin B, an antimitotic tetrapeptide (PubMed:24841822, PubMed:26703898, PubMed:27166860). First, ustA is processed by the subtilisin-like endoprotease Kex2 that is outside the ustiloxin B gene cluster, at the C-terminal side of Arg-Lys, after transfer to Golgi apparatus through the endoplasmic reticulum (ER) (PubMed:24841822). Cleavage by KEX2 generates 16 peptides YAIG-I to YAIG-XVI (PubMed:24841822). To process the precursor peptide further, at least two peptidases are necessary to cleave the N-terminal and C-terminal sides of the Tyr-Ala-Ile-Gly core peptide which serves as backbone for the synthesis of ustiloxin B, through cyclization and modification of the tyrosine with a non-protein coding amino acid, norvaline (PubMed:24841822). One of the two peptidases must be the serine peptidase ustP; and the other pepdidase is probably ustH (PubMed:24841822). Macrocyclization of the core peptide derived from ustA requires the tyrosinase ustQ, as well as the homologous oxidases ustYa and ustYb, and leads to the production of the first cyclization product N-desmethylustiloxin F (PubMed:26703898, PubMed:27166860). For the formation of N-desmethylustiloxin F, three oxidation steps are required, hydroxylation at the benzylic position, hydroxylation at either the aromatic ring of Tyr or beta-position of Ile, and oxidative cyclization (PubMed:27166860). UstQ may catalyze the oxidation of a phenol moiety, whereas the ustYa and ustYb are most likely responsible for the remaining two-step oxidations (PubMed:27166860). N-desmethylustiloxin F is then methylated by ustM to yield ustiloxin F which in turn substrate of the cytochrome P450 monooxygenase ustC which catalyzes the formation of S-deoxyustiloxin H (PubMed:27166860). The flavoprotein monooxygenases ustF1 and ustF2 then participate in the modification of the side chain of S-deoxyustiloxin H, leading to the synthesis of an oxime intermediate, via ustiloxin H (PubMed:27166860). Finally, carboxylative dehydration performed by the cysteine desulfurase-like protein ustD yields ustiloxin B (PubMed:27166860).
  Evidence for the pathway: experimental (PMID:27166860)
Member: Flavin-containing monooxygenase ustF2, gene ustF2, UniProt B8NM73, EC 1.8.-.-
  Function: Flavin-containing monooxygenase; part of the gene cluster that mediates the biosynthesis of the secondary metabolite ustiloxin B, an antimitotic tetrapeptide (PubMed:24841822, PubMed:26703898, PubMed:27166860). First, ustA is processed by the subtilisin-like endoprotease Kex2 that is outside the ustiloxin B gene cluster, at the C-terminal side of Arg-Lys, after transfer to Golgi apparatus through the endoplasmic reticulum (ER) (PubMed:24841822). Cleavage by KEX2 generates 16 peptides YAIG-I to YAIG-XVI (PubMed:24841822). To process the precursor peptide further, at least two peptidases are necessary to cleave the N-terminal and C-terminal sides of the Tyr-Ala-Ile-Gly core peptide which serves as backbone for the synthesis of ustiloxin B, through cyclization and modification of the tyrosine with a non-protein coding amino acid, norvaline (PubMed:24841822). One of the two peptidases must be the serine peptidase ustP; and the other pepdidase is probably ustH (PubMed:24841822). Macrocyclization of the core peptide derived from ustA requires the tyrosinase ustQ, as well as the homologous oxidases ustYa and ustYb, and leads to the production of the first cyclization product N-desmethylustiloxin F (PubMed:26703898, PubMed:27166860). For the formation of N-desmethylustiloxin F, three oxidation steps are required, hydroxylation at the benzylic position, hydroxylation at either the aromatic ring of Tyr or beta-position of Ile, and oxidative cyclization (PubMed:27166860). UstQ may catalyze the oxidation of a phenol moiety, whereas the ustYa and ustYb are most likely responsible for the remaining two-step oxidations (PubMed:27166860). N-desmethylustiloxin F is then methylated by ustM to yield ustiloxin F which in turn substrate of the cytochrome P450 monooxygenase ustC which catalyzes the formation of S-deoxyustiloxin H (PubMed:27166860). The flavoprotein monooxygenases ustF1 and ustF2 then participate in the modification of the side chain of S-deoxyustiloxin H, leading to the synthesis of an oxime intermediate, via ustiloxin H (PubMed:27166860). Finally, carboxylative dehydration performed by the cysteine desulfurase-like protein ustD yields ustiloxin B (PubMed:27166860).
  Evidence for the pathway: experimental (PMID:27166860)
Member: Glutathione hydrolase, gene ustH, UniProt B8NM71, EC 3.4.19.13, 2.3.2.2
  an N-terminal (5-L-glutamyl)-[peptide] + an alpha-amino acid = 5-L-glutamyl amino acid + an N-terminal L-alpha-aminoacyl-[peptide] [RHEA:23904]
  glutathione + H2O = L-cysteinylglycine + L-glutamate [RHEA:28807]
  an S-substituted glutathione + H2O = an S-substituted L-cysteinylglycine + L-glutamate [RHEA:59468]
  Evidence for the pathway: experimental (PMID:26703898)
Member: Methyltransferase ustM, gene ustM, UniProt B8NM78, EC 2.1.1.-
  Function: Methyltransferase; part of the gene cluster that mediates the biosynthesis of the secondary metabolite ustiloxin B, an antimitotic tetrapeptide (PubMed:24841822, PubMed:26703898, PubMed:27166860). First, ustA is processed by the subtilisin-like endoprotease Kex2 that is outside the ustiloxin B gene cluster, at the C-terminal side of Arg-Lys, after transfer to Golgi apparatus through the endoplasmic reticulum (ER) (PubMed:24841822). Cleavage by KEX2 generates 16 peptides YAIG-I to YAIG-XVI (PubMed:24841822). To process the precursor peptide further, at least two peptidases are necessary to cleave the N-terminal and C-terminal sides of the Tyr-Ala-Ile-Gly core peptide which serves as backbone for the synthesis of ustiloxin B, through cyclization and modification of the tyrosine with a non-protein coding amino acid, norvaline (PubMed:24841822). One of the two peptidases must be the serine peptidase ustP; and the other pepdidase is probably ustH (PubMed:24841822). Macrocyclization of the core peptide derived from ustA requires the tyrosinase ustQ, as well as the homologous oxidases ustYa and ustYb, and leads to the production of the first cyclization product N-desmethylustiloxin F (PubMed:26703898, PubMed:27166860). For the formation of N-desmethylustiloxin F, three oxidation steps are required, hydroxylation at the benzylic position, hydroxylation at either the aromatic ring of Tyr or beta-position of Ile, and oxidative cyclization (PubMed:27166860). UstQ may catalyze the oxidation of a phenol moiety, whereas the ustYa and ustYb are most likely responsible for the remaining two-step oxidations (PubMed:27166860). N-desmethylustiloxin F is then methylated by ustM to yield ustiloxin F which in turn substrate of the cytochrome P450 monooxygenase ustC which catalyzes the formation of S-deoxyustiloxin H (PubMed:27166860). The flavoprotein monooxygenases ustF1 and ustF2 then participate in the modification of the side chain of S-deoxyustiloxin H, leading to the synthesis of an oxime intermediate, via ustiloxin H (PubMed:27166860). Finally, carboxylative dehydration performed by the cysteine desulfurase-like protein ustD yields ustiloxin B (PubMed:27166860).
  Evidence for the pathway: experimental (PMID:24841822)
Member: Pyridoxamine 5'-phosphate oxidase family protein ustO, gene ustO, UniProt B8NM62, EC 1.-.-.-
  Cofactors: FMN
  Location: Membrane; Single-pass membrane protein
  Function: Pyridoxamine 5'-phosphate oxidase family protein; part of the gene cluster that mediates the biosynthesis of the secondary metabolite ustiloxin B, an antimitotic tetrapeptide (PubMed:24841822, PubMed:26703898, PubMed:27166860). First, ustA is processed by the subtilisin-like endoprotease Kex2 that is outside the ustiloxin B gene cluster, at the C-terminal side of Arg-Lys, after transfer to Golgi apparatus through the endoplasmic reticulum (ER) (PubMed:24841822). Cleavage by KEX2 generates 16 peptides YAIG-I to YAIG-XVI (PubMed:24841822). To process the precursor peptide further, at least two peptidases are necessary to cleave the N-terminal and C-terminal sides of the Tyr-Ala-Ile-Gly core peptide which serves as backbone for the synthesis of ustiloxin B, through cyclization and modification of the tyrosine with a non-protein coding amino acid, norvaline (PubMed:24841822). One of the two peptidases must be the serine peptidase ustP; and the other pepdidase is probably ustH (PubMed:24841822). Macrocyclization of the core peptide derived from ustA requires the tyrosinase ustQ, as well as the homologous oxidases ustYa and ustYb, and leads to the production of the first cyclization product N-desmethylustiloxin F (PubMed:26703898, PubMed:27166860). For the formation of N-desmethylustiloxin F, three oxidation steps are required, hydroxylation at the benzylic position, hydroxylation at either the aromatic ring of Tyr or beta-position of Ile, and oxidative cyclization (PubMed:27166860). UstQ may catalyze the oxidation of a phenol moiety, whereas the ustYa and ustYb are most likely responsible for the remaining two-step oxidations (PubMed:27166860). N-desmethylustiloxin F is then methylated by ustM to yield ustiloxin F which in turn substrate of the cytochrome P450 monooxygenase ustC which catalyzes the formation of S-deoxyustiloxin H (PubMed:27166860). The flavoprotein monooxygenases ustF1 and ustF2 then participate in the modification of the side chain of S-deoxyustiloxin H, leading to the synthesis of an oxime intermediate, via ustiloxin H (PubMed:27166860). Finally, carboxylative dehydration performed by the cysteine desulfurase-like protein ustD yields ustiloxin B (PubMed:27166860).
  Evidence for the pathway: experimental (PMID:24841822)
Member: Peptidase S41 family protein ustP, gene ustP, UniProt B8NM69, EC 3.4.-.-
  Function: Peptidase S41 family protein; part of the gene cluster that mediates the biosynthesis of the secondary metabolite ustiloxin B, an antimitotic tetrapeptide (PubMed:24841822, PubMed:26703898, PubMed:27166860). First, ustA is processed by the subtilisin-like endoprotease Kex2 that is outside the ustiloxin B gene cluster, at the C-terminal side of Arg-Lys, after transfer to Golgi apparatus through the endoplasmic reticulum (ER) (PubMed:24841822). Cleavage by KEX2 generates 16 peptides YAIG-I to YAIG-XVI (PubMed:24841822). To process the precursor peptide further, at least two peptidases are necessary to cleave the N-terminal and C-terminal sides of the Tyr-Ala-Ile-Gly core peptide which serves as backbone for the synthesis of ustiloxin B, through cyclization and modification of the tyrosine with a non-protein coding amino acid, norvaline (PubMed:24841822). One of the two peptidases must be the serine peptidase ustP; and the other pepdidase is probably ustH (PubMed:24841822). Macrocyclization of the core peptide derived from ustA requires the tyrosinase ustQ, as well as the homologous oxidases ustYa and ustYb, and leads to the production of the first cyclization product N-desmethylustiloxin F (PubMed:26703898, PubMed:27166860). For the formation of N-desmethylustiloxin F, three oxidation steps are required, hydroxylation at the benzylic position, hydroxylation at either the aromatic ring of Tyr or beta-position of Ile, and oxidative cyclization (PubMed:27166860). UstQ may catalyze the oxidation of a phenol moiety, whereas the ustYa and ustYb are most likely responsible for the remaining two-step oxidations (PubMed:27166860). N-desmethylustiloxin F is then methylated by ustM to yield ustiloxin F which in turn substrate of the cytochrome P450 monooxygenase ustC which catalyzes the formation of S-deoxyustiloxin H (PubMed:27166860). The flavoprotein monooxygenases ustF1 and ustF2 then participate in the modification of the side chain of S-deoxyustiloxin H, leading to the synthesis of an oxime intermediate, via ustiloxin H (PubMed:27166860). Finally, carboxylative dehydration performed by the cysteine desulfurase-like protein ustD yields ustiloxin B (PubMed:27166860).
  Evidence for the pathway: experimental (PMID:26703898)
Member: Tyrosinase ustQ, gene ustQ, UniProt B8NM74, EC 1.14.18.1
  2 L-dopa + O2 = 2 L-dopaquinone + 2 H2O [RHEA:34287]
  L-tyrosine + O2 = L-dopaquinone + H2O [RHEA:18117]
  Cofactors: Cu(2+)
  Location: Membrane; Single-pass membrane protein
  Function: Tyrosinase; part of the gene cluster that mediates the biosynthesis of the secondary metabolite ustiloxin B, an antimitotic tetrapeptide (PubMed:24841822, PubMed:26703898, PubMed:27166860). First, ustA is processed by the subtilisin-like endoprotease Kex2 that is outside the ustiloxin B gene cluster, at the C-terminal side of Arg-Lys, after transfer to Golgi apparatus through the endoplasmic reticulum (ER) (PubMed:24841822). Cleavage by KEX2 generates 16 peptides YAIG-I to YAIG-XVI (PubMed:24841822). To process the precursor peptide further, at least two peptidases are necessary to cleave the N-terminal and C-terminal sides of the Tyr-Ala-Ile-Gly core peptide which serves as backbone for the synthesis of ustiloxin B, through cyclization and modification of the tyrosine with a non-protein coding amino acid, norvaline (PubMed:24841822). One of the two peptidases must be the serine peptidase ustP; and the other pepdidase is probably ustH (PubMed:24841822). Macrocyclization of the core peptide derived from ustA requires the tyrosinase ustQ, as well as the homologous oxidases ustYa and ustYb, and leads to the production of the first cyclization product N-desmethylustiloxin F (PubMed:26703898, PubMed:27166860). For the formation of N-desmethylustiloxin F, three oxidation steps are required, hydroxylation at the benzylic position, hydroxylation at either the aromatic ring of Tyr or beta-position of Ile, and oxidative cyclization (PubMed:27166860). UstQ may catalyze the oxidation of a phenol moiety, whereas the ustYa and ustYb are most likely responsible for the remaining two-step oxidations (PubMed:27166860). N-desmethylustiloxin F is then methylated by ustM to yield ustiloxin F which in turn substrate of the cytochrome P450 monooxygenase ustC which catalyzes the formation of S-deoxyustiloxin H (PubMed:27166860). The flavoprotein monooxygenases ustF1 and ustF2 then participate in the modification of the side chain of S-deoxyustiloxin H, leading to the synthesis of an oxime intermediate, via ustiloxin H (PubMed:27166860). Finally, carboxylative dehydration performed by the cysteine desulfurase-like protein ustD yields ustiloxin B (PubMed:27166860).
  Evidence for the pathway: experimental (PMID:24841822)
Member: Glutathione S-transferase-like protein ustS, gene ustS, UniProt B8NM79, EC 2.5.1.-
  Function: Glutathione S-transferase-like protein; part of the gene cluster that mediates the biosynthesis of the secondary metabolite ustiloxin B, an antimitotic tetrapeptide (PubMed:24841822, PubMed:26703898, PubMed:27166860). First, ustA is processed by the subtilisin-like endoprotease Kex2 that is outside the ustiloxin B gene cluster, at the C-terminal side of Arg-Lys, after transfer to Golgi apparatus through the endoplasmic reticulum (ER) (PubMed:24841822). Cleavage by KEX2 generates 16 peptides YAIG-I to YAIG-XVI (PubMed:24841822). To process the precursor peptide further, at least two peptidases are necessary to cleave the N-terminal and C-terminal sides of the Tyr-Ala-Ile-Gly core peptide which serves as backbone for the synthesis of ustiloxin B, through cyclization and modification of the tyrosine with a non-protein coding amino acid, norvaline (PubMed:24841822). One of the two peptidases must be the serine peptidase ustP; and the other pepdidase is probably ustH (PubMed:24841822). Macrocyclization of the core peptide derived from ustA requires the tyrosinase ustQ, as well as the homologous oxidases ustYa and ustYb, and leads to the production of the first cyclization product N-desmethylustiloxin F (PubMed:26703898, PubMed:27166860). For the formation of N-desmethylustiloxin F, three oxidation steps are required, hydroxylation at the benzylic position, hydroxylation at either the aromatic ring of Tyr or beta-position of Ile, and oxidative cyclization (PubMed:27166860). UstQ may catalyze the oxidation of a phenol moiety, whereas the ustYa and ustYb are most likely responsible for the remaining two-step oxidations (PubMed:27166860). N-desmethylustiloxin F is then methylated by ustM to yield ustiloxin F which in turn substrate of the cytochrome P450 monooxygenase ustC which catalyzes the formation of S-deoxyustiloxin H (PubMed:27166860). The flavoprotein monooxygenases ustF1 and ustF2 then participate in the modification of the side chain of S-deoxyustiloxin H, leading to the synthesis of an oxime intermediate, via ustiloxin H (PubMed:27166860). Finally, carboxylative dehydration performed by the cysteine desulfurase-like protein ustD yields ustiloxin B (PubMed:27166860).
  Evidence for the pathway: experimental (PMID:24841822)
Member: Efflux pump ustT, gene ustT, UniProt B8NM75
  Location: Cell membrane; Multi-pass membrane protein
  Function: Efflux pump; part of the gene cluster that mediates the biosynthesis of the secondary metabolite ustiloxin B, an antimitotic tetrapeptide (PubMed:24841822, PubMed:26703898, PubMed:27166860). Probably involved in self-resistance through the export of ustiloxin B (PubMed:24841822).
  Evidence for the pathway: experimental (PMID:24841822)
Member: Oxidase ustYa, gene ustYa, UniProt B8NM67, EC 1.-.-.-
  Location: Membrane; Single-pass membrane protein
  Function: Oxidase; part of the gene cluster that mediates the biosynthesis of the secondary metabolite ustiloxin B, an antimitotic tetrapeptide (PubMed:24841822, PubMed:26703898, PubMed:27166860). First, ustA is processed by the subtilisin-like endoprotease Kex2 that is outside the ustiloxin B gene cluster, at the C-terminal side of Arg-Lys, after transfer to Golgi apparatus through the endoplasmic reticulum (ER) (PubMed:24841822). Cleavage by KEX2 generates 16 peptides YAIG-I to YAIG-XVI (PubMed:24841822). To process the precursor peptide further, at least two peptidases are necessary to cleave the N-terminal and C-terminal sides of the Tyr-Ala-Ile-Gly core peptide which serves as backbone for the synthesis of ustiloxin B, through cyclization and modification of the tyrosine with a non-protein coding amino acid, norvaline (PubMed:24841822). One of the two peptidases must be the serine peptidase ustP; and the other pepdidase is probably ustH (PubMed:24841822). Macrocyclization of the core peptide derived from ustA requires the tyrosinase ustQ, as well as the homologous oxidases ustYa and ustYb, and leads to the production of the first cyclization product N-desmethylustiloxin F (PubMed:26703898, PubMed:27166860). For the formation of N-desmethylustiloxin F, three oxidation steps are required, hydroxylation at the benzylic position, hydroxylation at either the aromatic ring of Tyr or beta-position of Ile, and oxidative cyclization (PubMed:27166860). UstQ may catalyze the oxidation of a phenol moiety, whereas the ustYa and ustYb are most likely responsible for the remaining two-step oxidations (PubMed:27166860). N-desmethylustiloxin F is then methylated by ustM to yield ustiloxin F which in turn substrate of the cytochrome P450 monooxygenase ustC which catalyzes the formation of S-deoxyustiloxin H (PubMed:27166860). The flavoprotein monooxygenases ustF1 and ustF2 then participate in the modification of the side chain of S-deoxyustiloxin H, leading to the synthesis of an oxime intermediate, via ustiloxin H (PubMed:27166860). Finally, carboxylative dehydration performed by the cysteine desulfurase-like protein ustD yields ustiloxin B (PubMed:27166860).
  Evidence for the pathway: experimental (PMID:26703898)
Member: Oxidase ustYb, gene ustYb, UniProt B8NM70, EC 1.-.-.-
  Location: Membrane; Single-pass membrane protein
  Function: Oxidase; part of the gene cluster that mediates the biosynthesis of the secondary metabolite ustiloxin B, an antimitotic tetrapeptide (PubMed:24841822, PubMed:26703898, PubMed:27166860). First, ustA is processed by the subtilisin-like endoprotease Kex2 that is outside the ustiloxin B gene cluster, at the C-terminal side of Arg-Lys, after transfer to Golgi apparatus through the endoplasmic reticulum (ER) (PubMed:24841822). Cleavage by KEX2 generates 16 peptides YAIG-I to YAIG-XVI (PubMed:24841822). To process the precursor peptide further, at least two peptidases are necessary to cleave the N-terminal and C-terminal sides of the Tyr-Ala-Ile-Gly core peptide which serves as backbone for the synthesis of ustiloxin B, through cyclization and modification of the tyrosine with a non-protein coding amino acid, norvaline (PubMed:24841822). One of the two peptidases must be the serine peptidase ustP; and the other pepdidase is probably ustH (PubMed:24841822). Macrocyclization of the core peptide derived from ustA requires the tyrosinase ustQ, as well as the homologous oxidases ustYa and ustYb, and leads to the production of the first cyclization product N-desmethylustiloxin F (PubMed:26703898, PubMed:27166860). For the formation of N-desmethylustiloxin F, three oxidation steps are required, hydroxylation at the benzylic position, hydroxylation at either the aromatic ring of Tyr or beta-position of Ile, and oxidative cyclization (PubMed:27166860). UstQ may catalyze the oxidation of a phenol moiety, whereas the ustYa and ustYb are most likely responsible for the remaining two-step oxidations (PubMed:27166860). N-desmethylustiloxin F is then methylated by ustM to yield ustiloxin F which in turn substrate of the cytochrome P450 monooxygenase ustC which catalyzes the formation of S-deoxyustiloxin H (PubMed:27166860). The flavoprotein monooxygenases ustF1 and ustF2 then participate in the modification of the side chain of S-deoxyustiloxin H, leading to the synthesis of an oxime intermediate, via ustiloxin H (PubMed:27166860). Finally, carboxylative dehydration performed by the cysteine desulfurase-like protein ustD yields ustiloxin B (PubMed:27166860).
  Evidence for the pathway: experimental (PMID:26703898)
